MNXR163543: 4-hydroxyphenylalkanoate adenylyltransferase FadD29

Reaction: 17-(4-hydroxyphenyl)heptadecanoyl-5'-AMP + Acyl-carrier protein = AMP + 17-(4-Hydroxyphenyl)heptadecanoyl-[acp]
Not balanced or not checked.
Compounds:
- 17-(4-hydroxyphenyl)heptadecanoyl-5'-AMP (MNXM162732; chebi:91234), C33H49N5O9P, charge -1, SMILES NC1=NC=NC2=C1N=CN2[C@@H]1O[C@H](COP(=O)([O-])OC(=O)CCCCCCCCCCCCCCCCC2=CC=C(O)C=C2)[C@@H](O)[C@H]1O
- Acyl-carrier protein (MNXM740694; keggC:C00229), H4S*, charge 0, SMILES [H]S[*]([H])([H])[H]
- AMP (MNXM728294; chebi:456215), C10H12N5O7P, charge -2, SMILES NC1=NC=NC2=C1N=CN2[C@@H]1O[C@H](COP(=O)([O-])[O-])[C@@H](O)[C@H]1O
- 17-(4-Hydroxyphenyl)heptadecanoyl-[acp] (MNXM743675; keggC:C21506), C23H37O2S*, charge 0, SMILES [*]SC(=O)CCCCCCCCCCCCCCCCC1=CC=C(O)C=C1
EC numbers: 6.2.1.51 (4-hydroxyphenylalkanoate adenylyltransferase FadD29)

The same reaction in each source database:
- KEGG R11923: 17-(4-Hydroxyphenyl)heptadecanoyl adenylate + Acyl-carrier protein <=> AMP + 17-(4-Hydroxyphenyl)heptadecanoyl-[acp]
